Organism: Drosophila melanogaster

Receptors in cell-cell communication lists:
[this ligand] (Contactin): listed by FlyPhoneDB2; other; high rank; annotation
Nrg (Neuroglian): listed by FlyPhoneDB2; other; moderate rank; prediction

Ligand: Cont
Protein name: Contactin